Regulon: RelB regulon
Organism: Escherichia coli str. K-12 substr. MG1655
Source: CollecTF
Regulator gene: P0C077, mRNA interferase toxin RelE

Repressed targets (1):
Operon b1564 to b1564
  - relB (b1564), antitoxin/DNA-binding transcriptional repressor RelB: site TTGTAATTACAA at NC_000913.2:1643909-1643920, Beta-gal reporter assay, EMSA, Hydroxyl-radical footprinting, Site directed mutagenesis, PMID 19747491; site TTGTAATGACAT at NC_000913.2:1643921-1643932, Beta-gal reporter assay, EMSA, Hydroxyl-radical footprinting, Site directed mutagenesis, PMID 19747491
